Transferred to 7.1.2.2
EC 3.6.3.14
Class: Hydrolases > Acting on acid anhydrides > Acting on acid anhydrides to catalyse transmembrane movement of substances

Comment:
* Transferred entry: H+-transporting two-sector ATPase. Now EC 7.1.2.2, H+-transporting two-sector ATPase

History:
* EC 3.6.3.14 created 1984 as EC 3.6.1.34, transferred 2000 to EC 3.6.3.14, deleted 2018
